Emerging coloprotective effect of sildenafil against ulcerative colitis in rats via exerting counterbalance between NFKB signaling and Nrf-2/HO-1 pathway
The emerging coloprotective effect of sildenafil against ulcerative colitis in rats via exerting counterbalance between NF-κB signaling and Nrf-2/HO-1 pathway. Ghada S. El-Tanbouly, et al. Inflammopharmacology. 2022;30(4):1351-1362. PMC9293796, F7

Graphical representation of the coloprotective mechanisms for Sildenafil against AA-induced UC in rats. AA Acetic acid, SILD Sildenafil, DAI disease activity index, MDA malondialdehyde, NO nitric oxide, GSH reduced glutathione, SOD Superoxide dismutase, Nrf-2 Nuclear erythroid-related factor 2, HO-1 Heme oxygenase-1, TNF-α: Tumor necrosis factor alpha, NF-κB Nuclear factor kappa B, COX-2 Cyclooxygenase-2

Possible Homo sapiens genes, matched automatically to the figure's text: SOD1, SOD2, SOD3, ZBP1, NFKB1, RELA, SYT1, GORASP1, WNK1, TNF, PTGS2, GABPA, NFE2L2, HMOX1
